Peptidoglycan recycling in Vibrio cholerae serotype O1 (strain ATCC 39315 / El Tor Inaba N16961)

Class: Cell wall biogenesis

Member: Anhydro-N-acetylmuramic acid kinase, gene anmK (VC_0691), UniProt Q9KU38, EC 2.7.1.170
  1,6-anhydro-N-acetyl-beta-muramate + ATP + H2O = N-acetyl-D-muramate 6-phosphate + ADP + H(+) [RHEA:24952]
  Evidence for the pathway: by sequence model
Member: N-acetylmuramic acid 6-phosphate etherase 1, gene murQ1 (VC_0206), UniProt Q9KVE0, EC 4.2.1.126
  N-acetyl-D-muramate 6-phosphate + H2O = N-acetyl-D-glucosamine 6-phosphate + (R)-lactate [RHEA:26410]
  Evidence for the pathway: by sequence model
Member: N-acetylmuramic acid 6-phosphate etherase 2, gene murQ2 (VC_0690), UniProt Q9KU39, EC 4.2.1.126
  N-acetyl-D-muramate 6-phosphate + H2O = N-acetyl-D-glucosamine 6-phosphate + (R)-lactate [RHEA:26410]
  Function: Specifically catalyzes the cleavage of the D-lactyl ether substituent of MurNAc 6-phosphate, producing GlcNAc 6-phosphate and D-lactate. Together with AnmK, is also required for the utilization of anhydro-N-acetylmuramic acid (anhMurNAc) either imported from the medium or derived from its own cell wall murein, and thus plays a role in cell wall recycling.
  Evidence for the pathway: by sequence model
Member: N-acetyl-D-glucosamine kinase, gene nagK (VC_1532), UniProt Q9KRV2, EC 2.7.1.59
  N-acetyl-D-glucosamine + ATP = N-acetyl-D-glucosamine 6-phosphate + ADP + H(+) [RHEA:17417]
  Evidence for the pathway: by sequence model
Member: Beta-hexosaminidase, gene nagZ (VC_0692), UniProt Q9KU37, EC 3.2.1.52
  Hydrolysis of terminal non-reducing N-acetyl-D-hexosamine residues in N-acetyl-beta-D-hexosaminides. PMID:17439950, PMID:19499593, PMID:24009110
  Location: Cytoplasm
  Evidence for the pathway: by sequence model
